Biosynthetic pathway of flavonoids in S
Transcriptomic and physiological analysis of the response of Spirodela polyrrhiza to sodium nitroprusside. Yamei Zhang, et al. BMC Plant Biol. 2024;24(NA). PMC10851477, F10

Biosynthetic pathway of flavonoids in S. polyrrhiza. Heatmap showing the changes in transcripts involved in flavonoid biosynthesis. Upregulated genes are shown in red. PAL, phenylalanine ammonium lyase; C4H, cinnamate 4-hydroxylase; 4CL, 4-coumarate-CoA ligase; CHS, chalcone synthase; CHI, chalcone isomerase; F3H, flavanone-3-hydroxylase; F3′H, flavonoid-3′-hydroxylase; DFR, dihydroflavonol reductase; ANS, anthocyanin synthase; UFGT, anthocyanidin 3-O-glucosyltransferase

Candidate Homo sapiens genes, from OCR of the figure and alias matching: OGT, EOGT, POMGNT1, POMGNT2, PAM, LRIT1, SHCBP1, LYST, PTPRF
